MAT2A: pathway-derived functional interactions
Reactome functional interaction network. Organism: Homo sapiens.

- MAT2A is acted on by [expression control] EP300, JUN, MYB, MYC, NFKB1, SP1, SP2.
- MAT2A is functionally linked, without direction, to [same complex] MAT2B.